A biochemical reaction

[Equation]
L-2-Aminoadipate + ATP <=> L-2-Aminoadipate adenylate + Diphosphate

[Compounds]
  ATP (C00002, C10H16N5O13P3)
  Diphosphate (C00013, H4P2O7)
  L-2-Aminoadipate (C00956, C6H11NO4)
  L-2-Aminoadipate adenylate (C05560, C16H23N6O10P)

[Substrate-product pairs]
  L-2-Aminoadipate / L-2-Aminoadipate adenylate (RC00043)

[Pathways]
  Lysine biosynthesis (map00300)
  Metabolic pathways (map01100)
  Biosynthesis of secondary metabolites (map01110)

[Modules]
  Lysine biosynthesis, AAA pathway, 2-oxoglutarate => 2-aminoadipate => lysine (M00030)

Name of this reaction: L-2-aminoadipate-6-semialdehyde:NADP+ 6-oxidoreductase
KEGG reaction R03098
Also called: ATP:L-2-aminoadipate 6-O-adenylyltransferase

[Enzymes]
  L-2-aminoadipate reductase (EC 1.2.1.95)

[Orthologs]
  L-2-aminoadipate reductase (LYS2, K00143): budding yeast LYS2

[Comment]
  the first step of three-step reaction (see R03098+R04863+R04390)
  for reverse direction, one-step reaction (see R03103)
